This subsystem describes a group A streptococcal genomic region that is highly recombinatorial between closely related strains, and has been shown to play a crucial role in pili-production and adhesion to human tissues.

This subsystem is built based on the following publication:

Abstract:

Genomic localization of a T serotype locus to a recombinatorial zone encoding extracellular matrix-binding proteins in Streptococcus pyogenes.
Bessen DE, Kalia A.

"Streptococcus pyogenes is an important bacterial pathogen afflicting humans. A striking feature is its extraordinary biological diversity, evident in the wide range of diseases it can cause and the antigenic heterogeneity present on its surface. The T antigens form the basis of a major serological typing scheme that is often used as an alternative or supplement to M typing. Unlike M typing, the genetic basis for T typing is poorly understood. In this report, the tee6 gene is localized to a position approximately equal to 3.3 kb downstream from prtF1 (or sfbI), which encodes the Fn-binding protein, protein F, a key virulence factor. Comparison of this portion of the genome with those of four additional strains reveals the presence of genes encoding a collagen-binding protein (Cpa) and a second Fn-binding protein (PrtF2 or PfbpI). This chromosomal region--here designated the FCT region--is approximately 11 to 16 kb in length and is flanked at both ends by long stretches of highly conserved sequence. For each of the five strains, the FCT region contains a unique combination of semiconserved loci, indicative of extensive intergenomic recombination. The data provide evidence that the highly recombinatorial FCT region of the S. pyogenes genome is under strong selection for change in response to the host environment.
source


Protein F/ cpa??
There are two alleles of the fibronectin-binding protein (prtF, prtF2), and in many instances they both co-exist in one genome. In some strains, a close homolog of prtF is the collagen-binding adhesin (cpa).

RALPs (RofA-like proteins)
There are 4 classes of RALPs, most prominent of which are RofA and Nra.
RofA (The regulator of protein F) and Nra (Negative transcriptional regulator) share 60% amino acid identity, but are thought to be of opposite function. While RofA is a positive regulator, Nra is a negative regulator that suppresses its own transcription.

Read Characterization of nra, a global negative regulator gene in group A streptococci.
and
Group A streptococcal RofA-type global regulators exhibit a strain-specific genomic presence and regulation pattern.

Abstract:
Kreikemeyer B, Beckert S, Braun-Kiewnick A, Podbielski A.


RofA-like protein (RALP) type regulators have been shown to exist in different forms in group A streptococci (GAS) and to regulate the expression of important bacterial adhesins. This study shows that the vast majority of strains from different GAS M serotypes carried a rofA virulence regulator gene in their genome and that this gene could be detected in combination with other RALP genes and RALP-dependent adhesin genes in a strain-specific manner. The gene encoding the Nra regulator was predominantly found in opacity factor (OF)-negative serotypes. When analysing a rofA mutant in a serotype M2 strain, the strain specificity was also found in the positive and negative regulatory functions of RALP genes as well as in the type and number of virulence genes and functions controlled by the RALP genes. Of 17 virulence-associated genes tested, only one, the putative streptolysin S gene, was observed to be derepressed in RALP mutants of three different GAS serotype strains. This strain-specific variability of RALP regulon sizes is associated with different patterns of host cell attachment and internalization. In addition, RofA2 was shown to control expression of the ribosomal protein gene rpsL. As a consequence, it was demonstrated for the first time in streptococci that aminoglycoside resistance mediated by rpsL expression is apparently controlled by a virulence gene regulator.

Finally, the importance of MSMRL in regulation of virulence in S. pyogenes is outlined in the following paper:
MsmR, a specific positive regulator of the Streptococcus pyogenes FCT pathogenicity region and cytolysin-mediated translocation system genes.
Nakata M, Podbielski A, Kreikemeyer B.

Department of Medical Microbiology and Hospital Hygiene, Hospital of the Rostock University, Schillingallee 70, 18057 Rostock, Germany.

As a prerequisite for colonization or causing local infections, Streptococcus pyogenes (group A streptococci, GAS) need to specifically adhere to eukaryotic cell surfaces. Predominantly responsible adhesin genes are contained in a genotype-specific pattern within the FCT region of the GAS genome. In this study, MsmR, belonging to AraC/XylS type transcriptional regulators, was identified in the FCT region as a positive regulator of the major fibronectin-binding adhesin protein F2 in a serotype M49 strain. Compared with the wild-type strain, the msmR mutant showed reduced binding to immobilized fibronectin and decreased adherence to and internalization into human pharyngeal epithelial cells. These results suggested that altered levels of fibronectin-binding proteins in the mutant affect eukaryotic cell attachment and internalization. Complete transcriptome and reporter fusion assay data revealed that MsmR positively regulates FCT region genes including Nra and cytolysin-mediated translocation system genes. Consistent with the genetic data, the mutant showed attenuated streptolysin O activity and eukaryotic cell cytotoxity. Direct binding of recombinant MsmR to nga, nra/cpa and prtF2 promoter regions was confirmed by EMSA assays. As prior analysis demonstrated the Nra regulator negatively affects gene expression from the FCT region, MsmR and Nra appear to adversely control crucial virulence factor expression in GAS and thus contribute to a fine-tuned balance between local destructive process and metastatic spreading of the bacteria.

These are the curators' notes on the SEED subsystem Streptococcus pyogenes recombinatorial zone.